echinocandin B (cpd33898) in ModelSEED biochemistry

formula C52H81N7O16, charge 0, mass 1060.249; SMILES CCCCC/C=C\C/C=C\CCCCCCCC(=O)N[C@H]1C[C@@H](O)[C@@H](O)NC(=O)[C@@H]2[C@@H](O)[C@@H](C)CN2C(=O)[C@H]([C@@H](C)O)NC(=O)[C@H]([C@H](O)[C@@H](O)c2ccc(O)cc2)NC(=O)[C@@H]2C[C@@H](O)CN2C(=O)[C@H]([C@@H](C)O)NC1=O; InChIKey FAUOJMHVEYMQQG-HVYQDZECSA-N

MetaCyc CPD-17711

Formed in:
- NADPH + O2 + H+ + echinocandin C => H2O + NADP + echinocandin B (rxn40726)
Consumed in:
- H2O + echinocandin B <=> H+ + Linoleate + echinocandin B nucleus (rxn40799, EC 3.5.1.-)